Gluconeogenesis in Legionella pneumophila

Class: Carbohydrate biosynthesis

Member: Glucose-6-phosphate isomerase, gene pgi, UniProt Q9RDY2, EC 5.3.1.9
  alpha-D-glucose 6-phosphate = beta-D-fructose 6-phosphate [RHEA:11816]
  Location: Cytoplasm
  Evidence for the pathway: by sequence model
